L-tryptophan degradation via pyruvate pathway in Proteus vulgaris

Class: Amino-acid degradation

Sub-pathway: indole and pyruvate from L-tryptophan
Step 1 of 1: Tryptophanase, gene tnaA, UniProt P28796, EC 4.1.99.1
  L-tryptophan + H2O = indole + pyruvate + NH4(+) [RHEA:19553]
  Cofactors: pyridoxal 5'-phosphate
